EC 2.2.1.1: transketolase (BRENDA) (part 8 of 11)
Reaction: sedoheptulose 7-phosphate + D-glyceraldehyde 3-phosphate = D-ribose 5-phosphate + D-xylulose 5-phosphate

Variants (continued):
- D469T/R520Q (the mutant shows improved activities towards the three benzaldehyde analogues, 3-formylbenzoic acid, 4-formylbenzoic acid and 3-hydroxybenzaldehyde compared to mutant enzyme D469T); Escherichia coli [Affaticati 2016]
- D469Y (formation of (3R)-1,3-dihydroxypentan-2-one in 53% enantiomeric excess in the reaction of propanal + beta-hydroxypyruvate); Escherichia coli [Smith 2008]
- D469Y (specific activity with propionaldehyde as substrate is 4.4fold greater than for wild-type. 64fold improvement in specificity towards propionaldehyde relative to glycolaldehyde); Escherichia coli [Hibbert 2008]
- D470T (the mutant shows slightly increased activity with benzaldehyde compared to the wild type enzyme); Geobacillus stearothermophilus [Saravanan 2017]
- D477A (lower activity than wild-type enzyme); Saccharomyces cerevisiae [Nilsson 1997, Nilsson 1998]
- D477A (the mutant shows a kcat/KM value decrease for (2R)-hydroxylated aldehydes decrease by three orders of magnitude compared to the wild type enzyme); Geobacillus stearothermophilus [Abdoul Zabar 2015]
- E418A (about 0.12% of wild-type activity); Saccharomyces cerevisiae [Golbik 2005]
- F434A (the mutation leads to 53% ee (S) after 1 h in the reaction of 3-hydroxypyruvate and n-pentanal)); Escherichia coli [Baierl 2018]
- F434L (the mutation leads to 74% ee (S) after 1 h in the reaction of 3-hydroxypyruvate and n-pentanal); Escherichia coli [Baierl 2018]
- F435L/D470E (the mutant shows a large activity improvement (4.9fold) compared to the wild type enzyme); Geobacillus stearothermophilus [Zhou 2017]
- F435L/D470E (the mutant shows a roughly 4.9fold activity improvement compared to the wild type enzyme); Geobacillus stearothermophilus [Zhou 2017]
- H100A (specific activity with propionaldehyde as substrate is lower than for wild-type); Escherichia coli [Hibbert 2008]
- H100F (the mutant shows slightly increased activity with propionaldehyde and pyruvate as compared to the wild type enzyme); Escherichia coli [Yu 2020]
- H100I (has the same specific activity with propionaldehyde as substrate as the wild-type. Does not improve specific activity towards propionaldehyde); Escherichia coli [Hibbert 2008]
- H100L (the mutant shows about 2.5fold increased activity with propionaldehyde and pyruvate as compared to the wild type enzyme); Escherichia coli [Yu 2020]
- H100V (specific activity with propionaldehyde as substrate is lower than for wild-type); Escherichia coli [Hibbert 2008]
- H100Y (the mutant shows slightly increased activity with propionaldehyde and pyruvate as compared to the wild type enzyme); Escherichia coli [Yu 2020]
- H103A mutantion does not affect affinity of the coenzyme to apoenzyme in presence of Ca2+, but affects all the kinetic parameters for coenzyme-apoenzyme interaction in presence of Mg2+. Acceleration of one-substrate reaction with slow-down of two-substrate reaction, kinetics; Saccharomyces cerevisiae [Selivanov 2004]
- H192P/A282P/I365L/G506A (the mutant shows about wild type activity with propionaldehyde and pyruvate); Escherichia coli [Yu 2020]
- H192P/A282P/I365L/G506A/D469E (the mutant shows about 6.5fold increased activity with propionaldehyde and pyruvate as compared to the wild type enzyme); Escherichia coli [Yu 2020]
- H192P/A282P/I365L/G506A/D469E/H473S (the mutant shows about 2fold increased activity with propionaldehyde and pyruvate as compared to the wild type enzyme); Escherichia coli [Yu 2020]
- H192P/A282P/I365L/G506A/H100L (the mutant shows about 2fold increased activity with propionaldehyde and pyruvate as compared to the wild type enzyme); Escherichia coli [Yu 2020]
- H192P/A282P/I365L/G506A/H100L/D469E (the mutant shows about 8fold increased activity with propionaldehyde and pyruvate as compared to the wild type enzyme); Escherichia coli [Yu 2020]
- H192P/A282P/I365L/G506A/H100L/D469E/R520Q (the mutant shows about 9fold increased activity with propionaldehyde and pyruvate as compared to the wild type enzyme); Escherichia coli [Yu 2020]
- H192P/A282P/I365L/G506A/H100L/D469T (the mutant shows about 1.5fold increased activity with propionaldehyde and pyruvate as compared to the wild type enzyme); Escherichia coli [Yu 2020]
- H192P/A282P/I365L/G506A/H100L/H473N (the mutant shows about 4fold increased activity with propionaldehyde and pyruvate as compared to the wild type enzyme); Escherichia coli [Yu 2020]
- H192P/A282P/I365L/G506A/H100L/H473S (the mutant shows about 2.5fold increased activity with propionaldehyde and pyruvate as compared to the wild type enzyme); Escherichia coli [Yu 2020]
- H192P/A282P/I365L/G506A/H473N (the mutant shows slightly increased activity with propionaldehyde and pyruvate as compared to the wild type enzyme); Escherichia coli [Yu 2020]
- H192P/A282P/I365L/G506A/H473S (the mutant shows about 2.5fold increased activity with propionaldehyde and pyruvate as compared to the wild type enzyme); Escherichia coli [Yu 2020]
- H261A (the mutation leads to 75% ee (S) after 1 h in the reaction of 3-hydroxypyruvate and n-pentanal); Escherichia coli [Baierl 2018]
- H261F (inactive); Scheffersomyces stipitis [Hsu 2016]
- H261F (the mutation leads to 33% ee (S) after 1 h in the reaction of 3-hydroxypyruvate and n-pentanal); Escherichia coli [Baierl 2018]
- H261G (the mutation leads to 59% ee (S) after 1 h in the reaction of 3-hydroxypyruvate and n-pentanal); Escherichia coli [Baierl 2018]
- H261L (the mutation leads to 55% ee (S) after 1 h in the reaction of 3-hydroxypyruvate and n-pentanal); Escherichia coli [Baierl 2018]
- H261V (the mutation leads to 65% ee (S) after 1 h in the reaction of 3-hydroxypyruvate and n-pentanal); Escherichia coli [Baierl 2018]
- H263A; Saccharomyces cerevisiae [Fiedler 2001]
- H263A (lower activity than wild-type enzyme); Saccharomyces cerevisiae [Wikner 1997]
- H26A (specific activity with propionaldehyde as substrate is 2.3fold greater than for wild-type); Escherichia coli [Hibbert 2008]
- H26A (the mutation results in stereoinversion for the formation of 1,3-dihydroxy-2-heptanone, with a lower ee-value of 18% (R) as compared to the wild type enzyme); Escherichia coli [Baierl 2018]
- H26A/H261A (the mutation leads to 54% ee (S) after 1 h in the reaction of 3-hydroxypyruvate and n-pentanal)); Escherichia coli [Baierl 2018]
- H26A/H261A (three hydrogen-bonding interactions between the active site and the 3-hydroxyl and 4-hydroxyl groups of the intermediate cannot be formed when compared to the wild-type); Escherichia coli [Asztalos 2007]
- H26K (specific activity with propionaldehyde as substrate is 1.2fold greater than for wild-type); Escherichia coli [Hibbert 2008]
- H26T (specific activity with propionaldehyde as substrate is 2.2fold greater than for wild-type. 8.5fold improvement in specificity towards propionaldehyde relative to glycolaldehyde); Escherichia coli [Hibbert 2008]
- H26V (has the same specific activity with propionaldehyde as substrate as the wild-type); Escherichia coli [Hibbert 2008]
- H26W (the mutant shows an 8fold decreased formation of (R)-1,3-dihydroxy-2-heptanone and an ee-value of 30% (S) after 1 h reaction time); Escherichia coli [Baierl 2018]
- H26Y (formation of (3R)-1,3-dihydroxypentan-2-one in 88% enantiomeric excess in the reaction of propanal + beta-hydroxypyruvate); Escherichia coli [Smith 2008]
- H26Y (the mutant catalyzes the formation of (R)-1,3-dihydroxy-2-heptanone with an ee-value of 98% and a yield of 8% after 1 h); Escherichia coli [Baierl 2018]
- H27A (in the reaction with sedoheptulose 7-phosphate (backward) the mutant exhibits weaker activity relative to the wild type enzyme); Scheffersomyces stipitis [Hsu 2016]
- H30A (lower activity than wild-type enzyme); Saccharomyces cerevisiae [Wikner 1997]
- H30N (lower activity than wild-type enzyme); Saccharomyces cerevisiae [Wikner 1997]
- H461Q (specific activity with propionaldehyde as substrate is lower than for wild-type); Escherichia coli [Hibbert 2008]
- H461S (specific activity is 4.8fold greater than for the wild-type); Escherichia coli [Hibbert 2007]
- H461S (specific activity with propionaldehyde as substrate is 1.4fold greater than for wild-type); Escherichia coli [Hibbert 2008]
- H461Y (specific activity with propionaldehyde as substrate is lower than for wild-type); Escherichia coli [Hibbert 2008]
- H461Y (the mutant shows about 1.2fold increased activity with L-arabinose compared to the wild type enzyme); Escherichia coli [Subrizi 2016]
- H469A (lower activity than wild-type enzyme); Saccharomyces cerevisiae [Nilsson 1997]
- H473N (the mutant shows about 2.5fold increased activity with propionaldehyde and pyruvate as compared to the wild type enzyme); Escherichia coli [Yu 2020]
- H473S (the mutant shows about 1.5fold increased activity with propionaldehyde and pyruvate as compared to the wild type enzyme); Escherichia coli [Yu 2020]
- H481A (lower activity than wild-type enzyme); Saccharomyces cerevisiae [Wikner 1997]
- H481Q (lower activity than wild-type enzyme); Saccharomyces cerevisiae [Wikner 1997]
- H481S (lower activity than wild-type enzyme); Saccharomyces cerevisiae [Wikner 1997]
- H69A (lower activity than wild-type enzyme); Saccharomyces cerevisiae [Wikner 1997]
- L116I (the mutant shows slightly increased activity with propionaldehyde and pyruvate as compared to the wild type enzyme); Escherichia coli [Yu 2020]
- L191I/D470L (the mutant has an activity improvement of roughly 7.4fold compared to the wild type enzyme); Geobacillus stearothermophilus [Zhou 2017]
- L191V/D470 (the mutant exhibits high 3R stereoselectivity as compared to the wild type enzyme); Geobacillus stearothermophilus [Zhou 2017]
- L191V/D470I (the mutant exhibits 74% 3R stereoselectivity and 5.8fold activity improvement as compared to the wild type enzyme); Geobacillus stearothermophilus [Zhou 2017]
- L191V/D470R (the mutant exhibits 84% 3R stereoselectivity as compared to the wild type enzyme); Geobacillus stearothermophilus [Zhou 2017]
- L382A (the mutation leads to 97% ee (S) after 1 h in the reaction of 3-hydroxypyruvate and n-pentanal); Escherichia coli [Baierl 2018]
- L382A/F434A (the mutation leads to 66% ee (S) after 1 h in the reaction of 3-hydroxypyruvate and n-pentanal); Escherichia coli [Baierl 2018]
- L382A/F434L (the mutation leads to 10% ee (S) after 1 h in the reaction of 3-hydroxypyruvate and n-pentanal); Escherichia coli [Baierl 2018]
- L382D/D470S (the mutant leads up to 4 and 5fold higher activities towards L-lactaldehyde and L-glyceraldehyde, respectively, compared to the wild type enzyme); Geobacillus stearothermophilus [Abdoul Zabar 2015]
- L382D/D470S (the mutant shows strongly increased activity with benzaldehyde compared to the wild type enzyme); Geobacillus stearothermophilus [Saravanan 2017]
- L382E/D470T (the mutant shows increased activity with benzaldehyde compared to the wild type enzyme); Geobacillus stearothermophilus [Saravanan 2017]
- L382F/D470 (the mutant has specific activity towards propanal 11 times higher than that of the wild type enzyme, with high yield of the 3S product); Geobacillus stearothermophilus [Zhou 2017]
- L382I/D470L (the mutant shows inversed stereoselectivity with low yield of the 3R product); Geobacillus stearothermophilus [Zhou 2017]
- L382N/D470S (the mutant shows strongly increased activity with benzaldehyde compared to the wild type enzyme); Geobacillus stearothermophilus [Saravanan 2017]
- L382N/D470T (the mutant shows increased activity with benzaldehyde compared to the wild type enzyme); Geobacillus stearothermophilus [Saravanan 2017]
- R102A (similar catalytyc activity like wild-type enzyme); Rattus norvegicus [Soh 1998]
- R350A (lower activity than wild-type enzyme); Rattus norvegicus [Soh 1998]
- R356L (in the reaction with D-xylulose 5-phosphate (forward) the mutant exhibits weaker activity relative to the wild type enzyme); Scheffersomyces stipitis [Hsu 2016]
- R358I (specific activity is 2.1fold greater than for the wild-type); Escherichia coli [Hibbert 2007]
- R358I (specific activity with propionaldehyde as substrate is 1.9fold greater than for wild-type); Escherichia coli [Hibbert 2008]
- R358I (the mutant shows about 1.2fold increased activity with L-arabinose compared to the wild type enzyme); Escherichia coli [Subrizi 2016]
- R358P (specific activity is 1.5fold greater than for the wild-type); Escherichia coli [Hibbert 2007]
- R358P (specific activity with propionaldehyde as substrate is 1.5fold greater than for wild-type); Escherichia coli [Hibbert 2008]
- R358P (the mutant shows about 1.4fold increased activity with L-arabinose compared to the wild type enzyme); Escherichia coli [Subrizi 2016]
- R358S (the mutant shows about 1.4fold increased activity with L-arabinose compared to the wild type enzyme); Escherichia coli [Subrizi 2016]
- R359A (lower activity than wild-type enzyme); Saccharomyces cerevisiae [Nilsson 1997]
- R433A (lower activity than wild-type enzyme, less stable at 55°C than wild-type); Rattus norvegicus [Soh 1998]
- R506A (lower activity than wild-type enzyme); Rattus norvegicus [Soh 1998]
- R520G (specific activity is 2.1fold greater than for the wild-type); Escherichia coli [Hibbert 2007]
- R520G (specific activity with propionaldehyde as substrate is lower than for wild-type); Escherichia coli [Hibbert 2008]
- R520I (specific activity with propionaldehyde as substrate is lower than for wild-type); Escherichia coli [Hibbert 2008]
- R520P (specific activity is 2.3fold greater than for the wild-type); Escherichia coli [Hibbert 2007]
- R520P (specific activity with propionaldehyde as substrate is lower than for wild-type); Escherichia coli [Hibbert 2008]
- R520P (the mutant shows about 1.5fold increased activity with L-arabinose compared to the wild type enzyme); Escherichia coli [Subrizi 2016]
- R520Stop (specific activity is 3.6fold greater than for the wild-type); Escherichia coli [Hibbert 2007]
- R520Stop (specific activity with propionaldehyde as substrate is lower than for wild-type); Escherichia coli [Hibbert 2008]
- R520V (specific activity is 3.6fold greater than for the wild-type); Escherichia coli [Hibbert 2007]
- R520V (specific activity with propionaldehyde as substrate is 4.7fold greater than for wild-type); Escherichia coli [Hibbert 2008]
- R520Y (the mutant shows about 2fold increased activity with L-arabinose compared to the wild type enzyme); Escherichia coli [Subrizi 2016]
- R525L (in the reaction with D-xylulose 5-phosphate (forward) the mutant exhibits weaker activity relative to the wild type enzyme); Scheffersomyces stipitis [Hsu 2016]
- R528A (lower activity than wild-type enzyme); Saccharomyces cerevisiae [Nilsson 1997]
- S188Q (specific activity is 2.3fold greater than for the wild-type); Escherichia coli [Hibbert 2007]
- S188Q (specific activity with propionaldehyde as substrate is lower than for wild-type); Escherichia coli [Hibbert 2008]
- S188R (specific activity with propionaldehyde as substrate is lower than for wild-type); Escherichia coli [Hibbert 2008]
- S188T (specific activity with propionaldehyde as substrate is lower than for wild-type); Escherichia coli [Hibbert 2008]
- S385E (the mutation completely removes the substrate inhibition for 3-formylbenzoic acid); Escherichia coli [Payongsri 2015]
- S385E/D469T/R520Q (the mutant shows 350% activity with 3-formylbenzoic acid, 20% activity with 4-formylbenzoic acid and 600% activity activity with 3-hydroxybenzaldehyde compared to mutant enzyme D469T); Escherichia coli [Payongsri 2015]
- S385T/D469T/R520Q (the mutant shows 50% activity with 3-formylbenzoic acid, 210% activity with 4-formylbenzoic acid and 1270% activity activity with 3-hydroxybenzaldehyde compared to mutant enzyme D469T); Escherichia coli [Payongsri 2015]
- S385Y/D469T/R520Q (the mutant shows 50% activity with 3-formylbenzoic acid, 340% activity with 4-formylbenzoic acid and 1240% activity activity with 3-hydroxybenzaldehyde compared to mutant enzyme D469T); Escherichia coli [Payongsri 2015]
- S385Y/D469T/R520Q (the mutant shows improved activities towards the three benzaldehyde analogues, 3-formylbenzoic acid, 4-formylbenzoic acid and 3-hydroxybenzaldehyde compared to mutant enzyme D469T/R520Q); Escherichia coli [Affaticati 2016]
- Y440A (700fold less active than the wild-type enzyme. Shows significant destabilization of native and intermediate states of transketolase that can be monitored by changes in the urea denaturation transition mid-points (C1/2) measured by fluorescence); Escherichia coli [Aucamp 2008]

Subunits:
- ? * 70000, SDS-PAGE; Homo sapiens [Schellenberg 1982]
- at sufficiently low concentration the apo-, not the holoenzyme dissociates reversibly into 2 subunits of equal molecular weight, individual subunits are equally catalytically active; Saccharomyces cerevisiae [Kochetov 1982b]
- catalytically active apoenzyme dimer and holoenzyme tetramer; Triticum aestivum [Murphy 1982]
- tetramer dissociates into dimers in the absence of thiamine diphosphate or in dilute solution; Triticum aestivum [Murphy 1982]
- x * 34000, isoform TktC, SDS-PAGE; Salmonella enterica subsp. enterica serovar Typhimurium [Shaw 2018]
- x * 68000, SDS-PAGE, x * 67900, calculated; Homo sapiens [Meshalkina 2010]
- x * 70000, SDS-PAGE; Saccharum officinarum [Kalhori 2013]
- x * 70800, isoform TKL1, calculated from amino acid sequence; Moniliella megachiliensis [Iwata 2017]
- x * 70800, isoform TKL2, calculated from amino acid sequence; Moniliella megachiliensis [Iwata 2017]
- x * 72000, isoform TktA, SDS-PAGE; Salmonella enterica subsp. enterica serovar Typhimurium [Shaw 2018]
- x * 73000, HA-tagged enzyme, SDS-PAGE; Homo sapiens [Mesquita 2015]
- x * 73000, isoform TktB, SDS-PAGE; Salmonella enterica subsp. enterica serovar Typhimurium [Shaw 2018]
- x * 80000, calculated from amino acid sequence; Arabidopsis thaliana [Zhao 2018]
- x * 80620, calculated from amino acid sequence; Cucumis sativus [Bi 2013]
- x * 81000, SDS-PAGE; Arabidopsis thaliana [Zhao 2018]
- dimer; Spinacia oleracea, Saccharomyces cerevisiae [Demuynck 1990, Murphy 1982, Kochetov 2005]
- dimer (2 * 50000, SDS-PAGE after overnight exposition to 2-mercaptoethanol); Saccharomyces pastorianus [Saitou 1974]
- dimer (2 * 69000, SDS-PAGE); Cereibacter sphaeroides [Bobst 2004]
- dimer (alpha2 2 * 74000, SDS-PAGE); Rattus norvegicus [Soh 1998]
- dimer (alpha2, 2 * 66000, SDS-PAGE); Homo sapiens [Mocali 1989, Takeuchi 1986]
- dimer (alpha2, 2 * 69000, SDS-PAGE); Rattus norvegicus [Paoletti 1986, Paoletti 1983]
- dimer (alpha2, 2 * 73000, SDS-PAGE); Escherichia coli [Sprenger 1995]
- dimer (alpha2, 2 * 74000, SDS-PAGE); Spinacia oleracea [Teige 1989]
- dimer (alpha2, 2 * 74200, SDS-PAGE); Saccharomyces cerevisiae [Demuynck 1990, Nilsson 1997]
- dimer (alpha2, 2 * 78000, SDS-PAGE); Cyberlindnera jadinii [Klein 1977]
- dimer (apoenzyme, gel filtration after 2-mercaptoethanol incubation); Triticum aestivum [Murphy 1982]
- dimer (crystallization data); Mycobacterium tuberculosis [Fullam 2012]
- dimer (crystallization data, 2 * 70000, SDS-PAGE, 2 * 71800, deduced from gene sequence); Leishmania mexicana [Veitch 2004]
- hexamer (6 * 70000, SDS-PAGE); Plasmodium falciparum [Joshi 2008]
- homodimer (2 * 70000); Escherichia coli [Alexander-Kaufman 2009]
- homodimer (2 * 70400, multi-angle laser light scattering); Ligilactobacillus salivarius [Lukacik 2015]
- homodimer (2 * 74969, calculated from amino acid sequence); Scheffersomyces stipitis [Hsu 2016]
- homodimer (x * 75170, mass spectrometry); Chlamydomonas reinhardtii [Pasquini 2017]
- homotetramer (4 * 73000, SDS-PAGE); Bacillus methanolicus [Markert 2014]
- monomer (1 * 100000, SDS-PAGE); Spinacia oleracea [Demuynck 1990]
- tetramer (4 * 37600, holoenzyme, SDS-PAGE); Triticum aestivum [Murphy 1982]
- tetramer (alpha2beta2, 2 * 27000-29000 + 2 * 52000-56000, SDS-PAGE); Sus scrofa [Kochetov 1982b, Philippov 1980]
- tetramer (alpha2beta2, 2 * 30000 + 2 * 54000, pretreated with 1% SDS, gel filtration in the presence of 0.1% SDS); Sus scrofa [Philippov 1980]

Molecular weight:
- 100000 Da (1 * 100000, SDS-PAGE); Spinacia oleracea [Demuynck 1990]
- 100000 Da (gel filtration); Saccharomyces pastorianus [Saitou 1974]
- 104000 Da (gel filtration); Homo sapiens [Takeuchi 1986]
- 122000 Da (gel filtration); Cereibacter sphaeroides [Bobst 2004]
- 130000 Da (sedimentation equilibrium method); Rattus norvegicus [Kochetov 1982b]
- 135000 Da (gel filtration); Homo sapiens [Mocali 1989]
- 136000 Da; Homo sapiens [Heinrich 1971]
- 138000 Da (meniscus depletion method); Sus scrofa [Kochetov 1982b, Philippov 1980]
- 138800 Da (gel filtration); Ligilactobacillus salivarius [Lukacik 2015]
- 139000 Da (gel filtration); Rattus norvegicus [Paoletti 1986, Paoletti 1983]
- 140000 Da (low speed sedimentation without reaching equilibrium); Saccharomyces cerevisiae [Racker 1961]
- 145000 Da (gel filtration); Escherichia coli [Sprenger 1995]
- 148000 Da (PAGE); Rattus norvegicus [Soh 1998]
- 150000 Da (gel filtration); Triticum aestivum [Murphy 1982]
- 156000 Da (gel filtration); Chlamydomonas reinhardtii [Pasquini 2017]
- 158000-159000 Da (sedimentation equilibrium data); Saccharomyces cerevisiae [Kochetov 1982b]
- 160000 Da (gel filtration); Spinacia oleracea [Teige 1989]
- 162000 Da (gel filtration); Oryctolagus cuniculus [Masri 1988]
- 163000 Da (gel filtration); Cyberlindnera jadinii [Klein 1977]
- 280000 Da (gel filtration); Bacillus methanolicus [Markert 2014]
- 30000 Da (alpha2beta2, 2 * 30000 + 2 * 54000, pretreated with 1% SDS, gel filtration in the presence of 0.1% SDS); Sus scrofa [Philippov 1980]
- 37600 Da (4 * 37600, holoenzyme, SDS-PAGE); Triticum aestivum [Murphy 1982]
- 50000 Da (2 * 50000, SDS-PAGE after overnight exposition to 2-mercaptoethanol); Saccharomyces pastorianus [Saitou 1974]
- 54000 Da (alpha2beta2, 2 * 30000 + 2 * 54000, pretreated with 1% SDS, gel filtration in the presence of 0.1% SDS); Sus scrofa [Philippov 1980]
- 60000 Da (smaller splice variant, Western blot analysis); Homo sapiens [Voelker 2008]
- 66000 Da (alpha2, 2 * 66000, SDS-PAGE); Homo sapiens [Mocali 1989, Takeuchi 1986]
- 67900 Da (x * 68000, SDS-PAGE, x * 67900, calculated); Homo sapiens [Meshalkina 2010]
- 68000 Da (x * 68000, SDS-PAGE, x * 67900, calculated); Homo sapiens [Meshalkina 2010]
- 69000 Da (2 * 69000, SDS-PAGE); Cereibacter sphaeroides [Bobst 2004]
- 69000 Da (alpha2, 2 * 69000, SDS-PAGE); Rattus norvegicus [Paoletti 1986, Paoletti 1983]
- 70000 Da (2 * 70000); Escherichia coli [Alexander-Kaufman 2009]
- 70000 Da (6 * 70000, SDS-PAGE); Plasmodium falciparum [Joshi 2008]
- 70000 Da (? * 70000, SDS-PAGE); Homo sapiens [Schellenberg 1982]
- 70000 Da (crystallization data, 2 * 70000, SDS-PAGE, 2 * 71800, deduced from gene sequence); Leishmania mexicana [Veitch 2004]
- 70000 Da (larger splice variant, Western blot analysis); Homo sapiens [Voelker 2008]
- 70000 Da (x * 70000, SDS-PAGE); Saccharum officinarum [Kalhori 2013]
- 70400 Da (2 * 70400, multi-angle laser light scattering); Ligilactobacillus salivarius [Lukacik 2015]
- 71800 Da (crystallization data, 2 * 70000, SDS-PAGE, 2 * 71800, deduced from gene sequence); Leishmania mexicana [Veitch 2004]
- 73000 Da (4 * 73000, SDS-PAGE); Bacillus methanolicus [Markert 2014]
- 73000 Da (alpha2, 2 * 73000, SDS-PAGE); Escherichia coli [Sprenger 1995]
- 74000 Da (alpha2 2 * 74000, SDS-PAGE); Rattus norvegicus [Soh 1998]
- 74000 Da (alpha2, 2 * 74000, SDS-PAGE); Spinacia oleracea [Teige 1989]
- 74200 Da (alpha2, 2 * 74200, SDS-PAGE); Saccharomyces cerevisiae [Demuynck 1990, Nilsson 1997]
- 78000 Da (alpha2, 2 * 78000, SDS-PAGE); Cyberlindnera jadinii [Klein 1977]
- 80620 Da (x * 80620, calculated from amino acid sequence); Cucumis sativus [Bi 2013]

References:
[Teige 1989] Teige, M.; Melzer, M.; Suss, K.H. Purification, properties and in situ localization of the amphibolic enzymes D-ribulose 5-phosphate 3-epimerase and transketolase from spinach chloroplasts (1989), Eur. J. Biochem., 252, 237-244.
[Racker 1961] Racker, E. Transketolase (1961), The Enzymes, 2nd Ed. (Boyer, P. D. , Lardy, H. , Myrbäck, K. , eds. ), 5, 397-406.
[Klein 1977] Klein, H.; Brand, K. Purification and properties of transketolase from Candida utilis (1977), Hoppe-Seyler's Z. Physiol. Chem., 358, 1325-1337.
[Saitou 1974] Saitou, S.; Ozawa, T.; Tomita, I. The purification and some properties of brewers yeast apotransketolase (1974), FEBS Lett., 40, 114-118.
[Demuynck 1990] Demuynck, C.; Fisson, F.; Bennani-Baiti, I.; Samaki, H.; Mani, J.C. Immunoaffinity purification of transketolases from yeast and spnich leaves (1990), Agric. Biol. Chem., 54, 3073-3078.
[Murphy 1982] Murphy, D.J.; Walker, D.A. The properties from transketolase from photosynthetic tissue (1982), Planta, 155, 316-320.
[Kochetov 1982b] Kochetov, G.A. Transketolase from yeast, rat liver, and pig liver (1982), Methods Enzymol., 90, 209-223.
[Philippov 1980] Philippov, P.P.; Shestakova, I.K.; Tikhomirova, N.K.; Kochetov, G.A. Characterization and properties of pig liver transketolase (1980), Biochim. Biophys. Acta, 613, 359-369.
[Mocali 1989] Mocali, A.; Paoletti, F. Transketolase from human leukocytes. Isolation, properties and induction of polyclonal antibodies (1989), Eur. J. Biochem., 180, 213-219.
[Takeuchi 1986] Takeuchi, T.; Nishino, K.; Itokawa, Y. Purification and characterization of, and preparation of an antibody to, transketolase from human red blood cells (1986), Biochim. Biophys. Acta, 872, 24-32.
[Paoletti 1986] Paoletti, F.; Aldinucci, D. Immunoaffinity purification of rat liver transketolase: evidence for multiple forms of the enzyme (1986), Arch. Biochem. Biophys., 245, 212-219.
[Paoletti 1983] Paoletti, F. Purification and properties of transketolase from fresh rat liver (1983), Arch. Biochem. Biophys., 222, 489-496.
[Schellenberg 1982] Schellenberg, G.D.; Wilson, N.M.; Copeland, B.R.; Furlong, C.E. Transketolase from human red blood cells (1982), Methods Enzymol., 90, 223-228.
[Masri 1988] Masri, S.W.; Ali, M.; Gubler, C.J. Isolation of transketolase from rabbit liver and comparison of some of its kinetic properties with transketolase from other sources (1988), Comp. Biochem. Physiol. B, 90, 167-172.
[Heinrich 1971] Heinrich, P.C.; Wiss, O. Transketolase from human erythrocytes. Purification and properties (1971), Helv. Chim. Acta, 54, 2658-2668.
[Nilsson 1997] Nilsson, U.; Meshalkina, L.; Lindqvist, Y.; Schneider, G. Examination of substrate binding in thiamin diphosphate-dependent transketolase by protein crystallography and site-directed mutagenesis (1997), J. Biol. Chem., 272, 1864-1869.
[Wikner 1997] Wikner, C.; Nilsson, U.; Meshalkina, L.; Udekwu, C.; Lindqvist, Y.; Schneider, G. Identification of catalytically important residues in yeast transketolase (1997), Biochemistry, 36, 15643-15649.
[Soh 1998] Soh, Y.; Song, B.J.; Jeng, J.; Kallarakal, A.T. Critical role of Arg433 in rat transketolase activity as probed by site-directed mutagenesis (1998), Biochem. J., 333, 367-372.
[Nilsson 1998] Nilsson, U.; Hecquet, L.; Gefflaut, T.; Guerard, C.; Schneider, G. Asp477 is a determinant of the enantioselectivity in yeast transketolase (1998), FEBS Lett., 424, 49-52.
[Fiedler 2001] Fiedler, E.; Golbik, R.; Schneider, G.; Tittmann, K.; Neef, H.; Konig, S.; Hubner, G. Examination of donor substrate conversion in yeast transketolase (2001), J. Biol. Chem., 276, 16051-16058.
[Sprenger 1995] Sprenger, G.A.; Schoerken, U.; Sprenger, G.; Sahm, H. Transketolase A of Escherichia coli K12. Purification and properties of the enzyme from recombinant strains (1995), Eur. J. Biochem., 230, 525-532.
[Bobst 2004] Bobst, C.E.; Tabita, F.R. The role of cysteine 160 in thiamine diphosphate binding of the Calvin-Benson-Bassham cycle transketolase of Rhodobacter sphaeroides (2004), Arch. Biochem. Biophys., 426, 43-54.
[Veitch 2004] Veitch, N.J.; Maugeri, D.A.; Cazzulo, J.J.; Lindqvist, Y.; Barrett, M.P. Transketolase from Leishmania mexicana has a dual subcellular localization (2004), Biochem. J., 382, 759-767.
[Golbik 2005] Golbik, R.; Meshalkina, L.E.; Sandalova, T.; Tittmann, K.; Fiedler, E.; Neef, H.; Konig, S.; Kluger, R.; Kochetov, G.A.; Schneider, G.; Hubner, G. Effect of coenzyme modification on the structural and catalytic properties of wild-type transketolase and of the variant E418A from Saccharomyces cerevisiae (2005), Febs J., 272, 1326-1342.
[Selivanov 2004] Selivanov, V.A.; Kovina, M.V.; Kochevova, N.V.; Meshalkina, L.E.; Kochetov, G.A. Kinetic study of the H103A mutant yeast transketolase (2004), FEBS Lett., 567, 270-274.
[Kochetov 2005] Kochetov, G.A.; Sevostyanova, I.A. Binding of the coenzyme and formation of the transketolase active center (2005), IUBMB Life, 57, 491-497.
[Voelker 2008] Voelker, H.U.; Hagemann, C.; Coy, J.; Wittig, R.; Sommer, S.; Stojic, J.; Haubitz, I.; Vince, G.H.; Kaemmerer, U.; Monoranu, C.M. Expression of transketolase-like 1 and activation of Akt in grade IV glioblastomas compared with grades II and III astrocytic gliomas (2008), Am. J. Clin. Pathol., 130, 50-57.
[Asztalos 2007] Asztalos, P.; Parthier, C.; Golbik, R.; Kleinschmidt, M.; Huebner, G.; Weiss, M.S.; Friedemann, R.; Wille, G.; Tittmann, K. Strain and near attack conformers in enzymic thiamin catalysis: X-ray crystallographic snapshots of bacterial transketolase in covalent complex with donor ketoses xylulose 5-phosphate and fructose 6-phosphate, and in noncovalent complex with acceptor aldose ribose 5-phosphate (2007), Biochemistry, 46, 12037-12052.
[Aucamp 2008] Aucamp, J.P.; Martinez-Torres, R.J.; Hibbert, E.G.; Dalby, P.A. A microplate-based evaluation of complex denaturation pathways: structural stability of Escherichia coli transketolase (2008), Biotechnol. Bioeng., 99, 1303-1310.
[Alexander-Kaufman 2009] Alexander-Kaufman, K.; Harper, C. Transketolase: Observations in alcohol-related brain damage research (2009), Int. J. Biochem. Cell Biol., 41, 717-720.
[Hibbert 2007] Hibbert, E.G.; Senussi, T.; Costelloe, S.J.; Lei, W.; Smith, M.E.; Ward, J.M.; Hailes, H.C.; Dalby, P.A. Directed evolution of transketolase activity on non-phosphorylated substrates (2007), J. Biotechnol., 131, 425-432.
[Hibbert 2008] Hibbert, E.G.; Senussi, T.; Smith, M.E.; Costelloe, S.J.; Ward, J.M.; Hailes, H.C.; Dalby, P.A. Directed evolution of transketolase substrate specificity towards an aliphatic aldehyde (2008), J. Biotechnol., 134, 240-245.
[Joshi 2008] Joshi, S.; Singh, A.R.; Kumar, A.; Misra, P.C.; Siddiqi, M.I.; Saxena, J.K. Molecular cloning and characterization of Plasmodium falciparum transketolase (2008), Mol. Biochem. Parasitol., 160, 32-41.
[Smith 2008] Smith, M.; Hibbert, E.; Jones, A.; Dalby, P.; Hailesa, H. Enhancing and reversing the stereoselectivity of Escherichia coli transketolase via single-point mutations (2008), Adv. Synth. Catal., 350, 2631-2638.
[Meshalkina 2010] Meshalkina, L.E.; Solovjeva, O.N.; Khodak, Y.A.; Drutsa, V.L.; Kochetov, G.A. Isolation and properties of human transketolase (2010), Biochemistry (Moscow), 75, 873-880.
[Fullam 2012] Fullam, E.; Pojer, F.; Bergfors, T.; Jones, T.; Cole, S. Structure and function of the transketolase from Mycobacterium tuberculosis and comparison with the human enzyme (2012), Open Biology, 2, 110026.
[Lukacik 2015] Lukacik, P.; Lobley, C.M.; Bumann, M.; Arena de Souza, V.; Owens, R.J.; OToole, P.W.; Walsh, M.A. High-resolution structures of Lactobacillus salivarius transketolase in the presence and absence of thiamine pyrophosphate (2015), Acta Crystallogr. Sect. F, 71, 1327-1334.
[Abdoul Zabar 2015] Abdoul Zabar, J.; Lorilliere, M.; Yi, D.; Thangavelu, S.; Devamani, T.; Nauton, L.; Charmantray, F.; Helaine, V.; Fessner, W.; Hecquet, L. Engineering a thermostable transketolase for unnatural conversion of (2S)-hydroxyaldehydes (2015), Adv. Synth. Catal., 357, 1715-1720.
[Markert 2014] Markert, B.; Stolzenberger, J.; Brautaset, T.; Wendisch, V.F. Characterization of two transketolases encoded on the chromosome and the plasmid pBM19 of the facultative ribulose monophosphate cycle methylotroph Bacillus methanolicus (2014), BMC Microbiol., 14, 7.
[Bi 2013] Bi, H.; Wang, M.; Dong, X.; Ai, X. Cloning and expression analysis of transketolase gene in Cucumis sativus L. (2013), Plant Physiol. Biochem., 70, 512-521.
[Kalhori 2013] Kalhori, N.; Nulit, R.; Go, R. Cloning, expression and characterization of sugarcane (Saccharum officinarum L.) transketolase (2013), Protein J., 32, 551-559.
[Iwata 2017] Iwata, H.; Kobayashi, Y.; Mizushima, D.; Watanabe, T.; Ogihara, J.; Kasumi, T. Complementary function of two transketolase isoforms from Moniliella megachiliensis in relation to stress response (2017), AMB Express, 7, 45 .
[Pasquini 2017] Pasquini, M.; Fermani, S.; Tedesco, D.; Sciabolini, C.; Crozet, P.; Naldi, M.; Henri, J.; Vothknecht, U.; Bertucci, C.; Lemaire, S.D.; Zaffagnini, M.; Francia, F. Structural basis for the magnesium-dependent activation of transketolase from Chlamydomonas reinhardtii (2017), Biochim. Biophys. Acta, 1861, 2132-2145 .
[Zhou 2017] Zhou, C.; Saravanan, T.; Lorilliere, M.; Wei, D.; Charmantray, F.; Hecquet, L.; Fessner, W.D.; Yi, D. Second-generation engineering of a thermostable transketolase (TKGst) for aliphatic aldehyde acceptors with either improved or reversed stereoselectivity (2017), ChemBioChem, 18, 455-459 .
[Baierl 2018] Baierl, A.; Theorell, A.; Mackfeld, U.; Marquardt, P.; Hoffmann, F.; Moers, S.; Noeh, K.; Buchholz, P.; Pleiss, J.; Pohl, M. Towards a mechanistic understanding of factors controlling the stereoselectivity of transketolase (2018), ChemCatChem, 10, 2601-2611 .
[Payongsri 2015] Payongsri, P.; Steadman, D.; Hailes, H.C.; Dalby, P.A. Second generation engineering of transketolase for polar aromatic aldehyde substrates (2015), Enzyme Microb. Technol., 71, 45-52 .
[Yu 2020] Yu, H.; Hernandez Lopez, R.I.; Steadman, D.; Mendez-Sanchez, D.; Higson, S.; Cazares-Koerner, A.; Sheppard, T.D.; Ward, J.M.; Hailes, H.C.; Dalby, P.A. Engineering transketolase to accept both unnatural donor and acceptor substrates and produce alpha-hydroxyketones (2020), FEBS J., 287, 1758-1776 .
[Subrizi 2016] Subrizi, F.; Cardenas-Fernandez, M.; Lye, G.; Ward, J.; Dalby, P.; Sheppard, T.; Hailes, H. Transketolase catalysed upgrading of L-arabinose The one-step stereoselective synthesis of L-gluco-heptulose (2016), Green Chem., 18, 3158-3165 .
[Saravanan 2017] Saravanan, T.; Reif, M.; Yi, D.; Lorilliere, M.; Charmantray, F.; Hecquet, L.; Fessner, W. Engineering a thermostable transketolase for arylated substrates (2017), Green Chem., 19, 481-489 .
[Shaw 2018] Shaw, J.A.; Henard, C.A.; Liu, L.; Dieckman, L.M.; Vazquez-Torres, A.; Bourret, T.J. Salmonella enterica serovar Typhimurium has three transketolase enzymes contributing to the pentose phosphate pathway (2018), J. Biol. Chem., 293, 11271-11282 .
[Mesquita 2015] Mesquita, A.; Tabara, L.C.; Martinez-Costa, O.; Santos-Rodrigo, N.; Vincent, O.; Escalante, R. Dissecting the function of Atg1 complex in Dictyostelium autophagy reveals a connection with the pentose phosphate pathway enzyme transketolase (2015), Open Biology, 5, 150088 .
[Hsu 2016] Hsu, L.J.; Hsu, N.S.; Wang, Y.L.; Wu, C.J.; Li, T.L. Structural and biochemical interrogation on transketolase from Pichia stipitis for new functionality (2016), Protein Eng. Des. Sel., 29, 513-522 .
[Affaticati 2016] Affaticati, P.E.; Dai, S.B.; Payongsri, P.; Hailes, H.C.; Tittmann, K.; Dalby, P.A. Structural analysis of an evolved transketolase reveals divergent binding modes (2016), Sci. Rep., 6, 35716 .
[Zhao 2018] Zhao, B.; Huo, J.; Liu, N.; Zhang, J.; Dong, J. Transketolase is identified as a target of herbicidal substance alpha-terthienyl by proteomics (2018), Toxins, 10, 41 .